MNXR176959: RXN-7443.c

Reaction: pyrazolidine = propane-1,3-diamine
Not balanced or not checked.
Compounds:
- pyrazolidine (MNXM12819; chebi:33138), C3H8N2, charge 0, SMILES C1CNNC1
- propane-1,3-diamine (MNXM350; chebi:57484), C3H12N2, charge 2, SMILES [NH3+]CCC[NH3+]

The same reaction in each source database:
- ModelSEED rxn24295 (RXN-7443.c): 1,3-Propanediamine = 4 H+ + pyrazolidine
